Relations of Homo sapiens KCNF1 in HumanCyc, through Pathway Commons
The pairs below are inferred automatically from reactions and complexes. Any citations are for those, not for the pair itself.

KCNF1 catalyses a step that follows the step catalysed by SLC24A1.
KCNF1 catalyses a step that precedes the step catalysed by SLC24A1.
KCNF1 controls transport of the chemical potassium(1+) [PMID 9023774, 9230439, 9452476, 9831708, 10025409, 10219239 and 51 more].